Organism: Arabidopsis thaliana
Source: PlantGSEA

Genes (15):
AT2G44660, AT4G29520, AT4G34630, AT5G07340, AT5G52750, ATERDJ3B, BIP2, CNX1, GFAT, NAC089, P58IPK, PDIL1-2, TIN1, UTR1, UTR3

Gene set: KOLBE_DTT_UP
Up-regulated at least two-fold in both replicate experiments with DTT. (Table  S2 PubmedID:16648214)
Collection: Literature
